Organism: Homo sapiens
Source: OmniPath curated transcription factor targets

Targets, with the resources that list them (1):
- CD69 (CD69 molecule): TRRUST; PMID 11696592

Transcription factor: SLA2 (Src like adaptor 2)
